# N-acylneuraminate cytidylyltransferase
EC 2.7.7.43
Class: Transferases > Transferring phosphorus-containing groups > Nucleotidyltransferases
Systematic name: CTP:N-acylneuraminate cytidylyltransferase
Also called: CMP-sialate pyrophosphorylase; CMP-sialate synthase; cytidine 5'-monophosphosialic acid synthetase; CMP-Neu5Ac synthetase; CMP-NeuAc synthetase; acylneuraminate cytidyltransferase; CMP-N-acetylneuraminate synthetase; CMP-N-acetylneuraminate synthase; CMP-N-acetylneuraminic acid synthase; CMP-NANA synthetase; CMP-sialate synthetase; CMP-sialic synthetase; cytidine 5'-monophospho-N-acetylneuraminic acid synthetase; cytidine 5-monophosphate N-acetylneuraminic acid synthetase; cytidine monophosphosialic acid synthetase; cytidine monophosphoacetylneuraminic synthetase; cytidine monophosphosialate pyrophosphorylase; cytidine monophosphosialate synthetase; acetylneuraminate cytidylyltransferase

Reaction
CTP + N-acylneuraminate = diphosphate + CMP-N-acylneuraminate

Reactions in KEGG
CTP + N-Acetylneuraminate <=> Diphosphate + CMP-N-acetylneuraminate (R01117)
CTP + N-Acylneuraminate <=> Diphosphate + CMP-N-acylneuraminate (R02599)
CTP + N-Glycoloyl-neuraminate <=> Diphosphate + CMP-N-glycoloylneuraminate (R04215)

Substrates
CTP; N-acylneuraminate

Products
diphosphate; CMP-N-acylneuraminate

Pathways
O-Antigen nucleotide sugar biosynthesis (map00541)
Metabolic pathways (map01100)

Comment
Acts on N-acetyl- and N-glycolyl- derivatives.

Orthologs
N-acylneuraminate/3-deoxy-D-glycero-D-galacto-nononate cytidylyltransferase (CMAS, K21749): human CMAS
N-acylneuraminate cytidylyltransferase (neuA, nnaC, K00983): human CMAS

History
EC 2.7.7.43 created 1972

References
Kean EL and Roseman S. The sialic acids. X. Purification and properties of cytidine 5'-monophosphosialic acid synthetase. J Biol Chem 241:5643-50 (1966) PMID:4288894
